Reactions of EC class 1.3.8 outside named pathways (BKMS-react)

1. (2S)-2-amino-4-deoxychorismate + FMN = 3-(1-carboxyvinyloxy)anthranilate + FMNH2
   enzyme: 2-amino-4-deoxychorismate dehydrogenase (EC 1.3.8.16)
   note: natural substrates
   ids: MetaCyc RXN-9293; BRENDA BR48881,BS390126
2. 15-cis-4,4'-diapophytoene + 4 FAD = all-trans-4,4'-diapolycopene + 4 FADH2
   enzyme: 4,4'-diapophytoene desaturase (4,4'-diapolycopene-forming) (EC 1.3.8.2)
   note: natural substrates, generic, polymer
   ids: MetaCyc RXN-12224; BRENDA BR49745
3. 2-methylbutanoyl-CoA + electron-transfer flavoprotein = (E)-2-methylbut-2-enoyl-CoA + reduced electron-transfer flavoprotein + H+
   enzyme: short-chain 2-methylacyl-CoA dehydrogenase (EC 1.3.8.5)
   note: natural substrates, protein
   ids: KEGG R03169; BRENDA BR1200
4. 3-methylbutanoyl-CoA + electron-transfer flavoprotein = 3-methylbut-2-enoyl-CoA + reduced electron-transfer flavoprotein
   enzyme: isovaleryl-CoA dehydrogenase (EC 1.3.8.4)
   note: natural substrates, protein
   ids: KEGG R04096; BRENDA BR36848
5. a short-chain acyl-CoA + electron-transfer flavoprotein = a short-chain trans-2,3-dehydroacyl-CoA + reduced electron-transfer flavoprotein
   enzyme: short-chain acyl-CoA dehydrogenase (EC 1.3.8.1); isovaleryl-CoA dehydrogenase (EC 1.3.8.4); short-chain 2-methylacyl-CoA dehydrogenase (EC 1.3.8.5); medium-chain acyl-CoA dehydrogenase (EC 1.3.8.7); long-chain acyl-CoA dehydrogenase (EC 1.3.8.8)
   note: general reaction; natural substrates, generic, protein
   ids: KEGG R01178; BRENDA BR36851
6. acyl-CoA + electron transfer flavoprotein = 2,3-dehydroacyl-CoA + reduced electron transfer flavoprotein
   enzyme: medium-chain acyl-CoA dehydrogenase (EC 1.3.8.7); long-chain acyl-CoA dehydrogenase (EC 1.3.8.8)
   note: general reaction; natural substrates, generic, protein
   ids: KEGG R00392; BRENDA BS370165
7. hexanoyl-CoA + acceptor = hex-2-enoyl-CoA + reduced acceptor
   enzyme: short-chain acyl-CoA dehydrogenase (EC 1.3.8.1); isovaleryl-CoA dehydrogenase (EC 1.3.8.4); glutaryl-CoA dehydrogenase (ETF) (EC 1.3.8.6); medium-chain acyl-CoA dehydrogenase (EC 1.3.8.7); long-chain acyl-CoA dehydrogenase (EC 1.3.8.8)
   note: natural substrates
   ids: SABIO-RK 6515; BRENDA BS258763
8. glutaryl-CoA + acceptor = crotonyl-CoA + CO2 + reduced acceptor
   enzyme: glutaryl-CoA dehydrogenase (ETF) (EC 1.3.8.6)
   note: natural substrates
   ids: SABIO-RK 2418; BRENDA BS258889
9. glutaryl-CoA + oxidized electron-transfer flavoprotein + H+ = crotonyl-CoA + CO2 + reduced electron-transfer flavoprotein
   enzyme: glutaryl-CoA dehydrogenase (ETF) (EC 1.3.8.6)
   note: natural substrates, generic, protein
   ids: MetaCyc GLUTARYL-COA-DEHYDROGENASE-RXN
10. long-chain 2,3,4-saturated fatty acyl CoA + oxidized electron-transfer flavoprotein + H+ = long-chain (2E)-2-enoyl-CoA + reduced electron-transfer flavoprotein
   enzyme: long-chain acyl-CoA dehydrogenase (EC 1.3.8.8)
   note: natural substrates, generic, protein
   ids: MetaCyc LONG-CHAIN-ACYL-COA-DEHYDROGENASE-RXN
11. medium-chain 2,3,4-saturated fatty acyl CoA + oxidized electron-transfer flavoprotein + H+ = medium-chain (2E)-2-enoyl-CoA + reduced electron-transfer flavoprotein
   enzyme: medium-chain acyl-CoA dehydrogenase (EC 1.3.8.7)
   note: natural substrates, generic, protein
   ids: MetaCyc RXN-11734
12. short-chain 2,3,4-saturated fatty acyl CoA + oxidized electron-transfer flavoprotein + H+ = short-chain (2E)-2-enoyl-CoA + reduced electron-transfer flavoprotein
   enzyme: short-chain acyl-CoA dehydrogenase (EC 1.3.8.1)
   note: natural substrates, generic, protein
   ids: MetaCyc RXN-13449
13. very-long-chain 2,3,4-saturated fatty acyl CoA + oxidized electron-transfer flavoprotein + H+ = very-long-chain (2E)-2-enoyl-CoA + reduced electron-transfer flavoprotein
   enzyme: very-long-chain acyl-CoA dehydrogenase (EC 1.3.8.9)
   note: natural substrates, generic, protein
   ids: MetaCyc RXN-13451
14. decanoyl-HmqF protein + FAD + H+ = 2,3-dehydro-decanoyl-HmqF + FADH2
   enzyme:  (EC 1.3.8)
   note: natural substrates, protein
   ids: MetaCyc RXN-13624
15. lauroyl-CoA + oxidized electron-transfer flavoprotein + H+ = (2E)-dodec-2-enoyl-CoA + reduced electron-transfer flavoprotein
   enzyme: medium-chain acyl-CoA dehydrogenase (EC 1.3.8.7)
   note: natural substrates, generic, protein
   ids: MetaCyc RXN-14262
16. cis-vaccenoyl-CoA + oxidized electron-transfer flavoprotein + H+ = (2E,11Z)-octadecenoyl-CoA + reduced electron-transfer flavoprotein
   enzyme: long-chain acyl-CoA dehydrogenase (EC 1.3.8.8)
   note: natural substrates, generic, protein
   ids: MetaCyc RXN-17784
17. palmitoleoyl-CoA + oxidized electron-transfer flavoprotein + H+ = (2E,9Z)-hexadecenoyl-CoA + reduced electron-transfer flavoprotein
   enzyme: long-chain acyl-CoA dehydrogenase (EC 1.3.8.8)
   note: natural substrates, generic, protein
   ids: MetaCyc RXN-17788
18. (7Z)-tetradecenoyl-CoA + oxidized electron-transfer flavoprotein + H+ = (2E,7Z)-tetradecenoyl-CoA + reduced electron-transfer flavoprotein
   enzyme: long-chain acyl-CoA dehydrogenase (EC 1.3.8.8)
   note: natural substrates, generic, protein
   ids: MetaCyc RXN-17792
19. (5Z)-dodecenoyl-CoA + oxidized electron-transfer flavoprotein + H+ = (2E,5Z)-dodecenoyl-CoA + reduced electron-transfer flavoprotein
   enzyme: medium-chain acyl-CoA dehydrogenase (EC 1.3.8.7)
   note: natural substrates, generic, protein
   ids: MetaCyc RXN-17796
20. propane-1,2,3-tricarboxylate + FAD + H+ = cis-aconitate + FADH2
   enzyme:  (EC 1.3.8.M1)
   note: natural substrates
   ids: MetaCyc RXN-20071
21. 2-methyl branched 2,3,4-saturated fatty acyl-CoA + oxidized electron-transfer flavoprotein + H+ = (2E)-2-methyl-2-enoyl-CoA + reduced electron-transfer flavoprotein
   enzyme:  (EC 1.3.8)
   note: natural substrates, generic, protein
   ids: MetaCyc RXN-21754
22. 4-methylpentanoate + oxidized electron-transfer flavoprotein + H+ = (2E)-4-methylpent-2-enoate + reduced electron-transfer flavoprotein
   enzyme: 3-(aryl)acrylate reductase (EC 1.3.8.15)
   note: natural substrates, generic, protein
   ids: MetaCyc RXN-21788
23. cyclohex-1,5-diene-1-carbonyl-CoA + oxidized electron-transfer flavoprotein + H+ = benzoyl-CoA + reduced electron-transfer flavoprotein
   enzyme: cyclohex-1-ene-1-carbonyl-CoA dehydrogenase (EC 1.3.8.10)
   note: natural substrates, generic, protein
   ids: MetaCyc RXN-21842
24. 8-phenyloctanoyl-CoA + oxidized electron-transfer flavoprotein + H+ = (2E)-phenyloct-2-enoyl-CoA + reduced electron-transfer flavoprotein
   enzyme: medium-chain acyl-CoA dehydrogenase (EC 1.3.8.7)
   note: natural substrates, generic, protein
   ids: MetaCyc RXN1G01-39
25. stearoyl-CoA + oxidized electron-transfer flavoprotein + H+ = (2E)-octadec-2-enoyl-CoA + reduced electron-transfer flavoprotein
   enzyme: medium-chain acyl-CoA dehydrogenase (EC 1.3.8.7)
   note: natural substrates, generic, protein
   ids: MetaCyc RXN1G01-40
26. a long-chain acyl-CoA + electron-transfer flavoprotein = a long-chain trans-2,3-dehydroacyl-CoA + reduced electron-transfer flavoprotein
   enzyme: long-chain acyl-CoA dehydrogenase (EC 1.3.8.8); very-long-chain acyl-CoA dehydrogenase (EC 1.3.8.9)
   note: natural substrates, generic
   ids: BRENDA BR50095
27. cyclohexane-1-carbonyl-CoA + ferricenium hexafluorophosphate = cyclohex-1-ene-1-carbonyl-CoA + ferrocenium hexafluorophosphate
   enzyme: cyclohexane-1-carbonyl-CoA dehydrogenase (electron-transfer flavoprotein) (EC 1.3.8.11)
   note: natural substrates
   ids: BRENDA BS424737
28. 2-pentenoyl-CoA + reduced electron transfer flavoprotein = pentanoyl-CoA + electron transfer protein
   enzyme: short-chain acyl-CoA dehydrogenase (EC 1.3.8.1)
   note: natural substrates
   ids: BRENDA BS370163
29. a medium-chain acyl-CoA + electron-transfer flavoprotein = a medium-chain trans-2,3-dehydroacyl-CoA + reduced electron-transfer flavoprotein
   enzyme: isovaleryl-CoA dehydrogenase (EC 1.3.8.4); short-chain 2-methylacyl-CoA dehydrogenase (EC 1.3.8.5); medium-chain acyl-CoA dehydrogenase (EC 1.3.8.7); long-chain acyl-CoA dehydrogenase (EC 1.3.8.8)
   note: natural substrates, generic
   ids: BRENDA BR36852
30. 2,6-dimethylheptanoyl-CoA + oxidized flavin = 2,3-dehydro-2,6-dimethylheptanoyl-CoA + reduced flavin
   enzyme: long-chain acyl-CoA dehydrogenase (EC 1.3.8.8)
   note: natural substrates, generic
   ids: BRENDA BS413186
31. S-(L-prolyl)-[peptidyl-carrier protein PigG] + electron-transfer flavoprotein = S-(1H-pyrrole-2-carbonyl)-[peptidyl-carrier protein PigG] + reduced electron-transfer flavoprotein
   enzyme: L-prolyl-[peptidyl-carrier protein] dehydrogenase (EC 1.3.8.14)
   note: natural substrates, generic
   ids: BRENDA BS442541
32. S-(L-prolyl)-[peptidyl-carrier protein] + electron-transfer flavoprotein = S-(1H-pyrrole-2-carbonyl)-[peptidyl-carrier protein] + reduced electron-transfer flavoprotein
   enzyme: L-prolyl-[peptidyl-carrier protein] dehydrogenase (EC 1.3.8.14)
   note: natural substrates, generic
   ids: BRENDA BS442542
33. a very-long-chain acyl-CoA + electron-transfer flavoprotein = a very-long-chain trans-2,3-dehydroacyl-CoA + reduced electron-transfer flavoprotein
   enzyme: very-long-chain acyl-CoA dehydrogenase (EC 1.3.8.9)
   note: natural substrates, generic
   ids: BRENDA BR50096
34. (R)-2-methylbutanoyl-CoA + electron-transfer flavoprotein = 2-methylbut-2-enoyl-CoA + reduced electron-transfer flavoprotein + H+
   enzyme: short-chain 2-methylacyl-CoA dehydrogenase (EC 1.3.8.5)
   note: natural substrates
   ids: BRENDA BS457027
35. C-terminal [mycofactocin precursor peptide MftA]-glycyl-L-valyl-L-tyrosine + S-adenosyl-L-methionine = C-terminal [mycofactocin precursor peptide MftA]-glycyl-L-valyl-4-[2-aminoethenyl]phenol + CO2 + 5'-deoxyadenosine + L-methionine
   enzyme: dehydro coenzyme F420 reductase (EC 1.3.8.17)
   note: natural substrates, generic
   ids: BRENDA BS458587
36. 2-hexenoyl-CoA + reduced electron transfer flavoprotein = hexanoyl-CoA + electron transfer protein
   enzyme: short-chain acyl-CoA dehydrogenase (EC 1.3.8.1)
   note: natural substrates
   ids: BRENDA BS370164
37. crotonyl-CoA + 2 NADH + 2 Fd- = butyryl-CoA + 2 NAD+ + 2 Fd2-
   enzyme: short-chain acyl-CoA dehydrogenase (EC 1.3.8.1)
   note: natural substrates, generic
   ids: BRENDA BS440200
38. glutaryl-CoA + electron transfer protein = crotonoyl-CoA + CO2 + reduced electron transfer protein
   enzyme: glutaryl-CoA dehydrogenase (ETF) (EC 1.3.8.6)
   note: natural substrates
   ids: BRENDA BS370971
39. isovaleryl-CoA + electron transfer protein = 3-methylcrotonoyl-CoA + reduced electron transfer protein
   enzyme: isovaleryl-CoA dehydrogenase (EC 1.3.8.4)
   note: natural substrates
   ids: BRENDA BS371000
40. 3-phenylpropanoate + electron-transfer flavoprotein EtfA-EtfB = trans-cinnamate + reduced electron-transfer flavoprotein EtfA-EtfB
   enzyme: 3-(aryl)acrylate reductase (EC 1.3.8.15)
   note: natural substrates
   ids: BRENDA BS454194
41. isovaleryl-CoA + acceptor = 3-methylcrotonyl-CoA + reduced acceptor
   enzyme: isovaleryl-CoA dehydrogenase (EC 1.3.8.4)
   note: natural substrates, generic
   ids: BRENDA BS258761
42. 3-(1H-indol-3-yl)propanoate + electron-transfer flavoprotein EtfA-EtfB = 3-(indol-3-yl)acrylate + reduced electron-transfer flavoprotein EtfA-EtfB
   enzyme: 3-(aryl)acrylate reductase (EC 1.3.8.15)
   note: natural substrates
   ids: BRENDA BS454191
43. phloretate + electron-transfer flavoprotein EtfA-EtfB = 4-coumarate + reduced electron-transfer flavoprotein EtfA-EtfB
   enzyme: 3-(aryl)acrylate reductase (EC 1.3.8.15)
   note: natural substrates
   ids: BRENDA BS454460